MNXR172645: reaction in the MetaNetX namespace

Reaction: SBP-Estradiol-17beta complex (MNXM1100072) = Sex steroid-binding protein (MNXM1100073) + 17beta-estradiol (MNXM733896)
Not balanced or not checked.
Compounds:
- SBP-Estradiol-17beta complex (MNXM1100072; sabiorkM:30721)
- Sex steroid-binding protein (MNXM1100073; sabiorkM:30722)
- 17beta-estradiol (MNXM733896; chebi:16469), C18H24O2, charge 0, SMILES C[C@]12CC[C@@H]3C4=CC=C(O)C=C4CC[C@H]3[C@@H]1CC[C@@H]2O

The same reaction in each source database:
- SABIO-RK 14824: Estradiol-17beta + Sex steroid-binding protein = SBP-Estradiol-17beta complex
